# Roridin A
KEGG compound C09716

Properties
* Formula: C29H40O9
* Exact mass: 532.2672
* Mol weight: 532.62

Cross-references
* CAS: 14729-29-4
* PubChem: 11904
* KNApSAcK: C00003179
* NIKKAJI: J37.160B
